# 2,6-Dichlorohydroquinone + H2O <=> 6-Chlorobenzene-1,2,4-triol + Hydrochloric acid
KEGG reaction R05445

Equation
2,6-Dichlorohydroquinone + H2O <=> 6-Chlorobenzene-1,2,4-triol + Hydrochloric acid

Compounds
* H2O (C00001, H2O)
* Hydrochloric acid (C01327, HCl)
* 6-Chlorobenzene-1,2,4-triol (C06328, C6H5ClO3)
* 2,6-Dichlorohydroquinone (C07097, C6H4Cl2O2)

Substrate-product pairs
* 6-Chlorobenzene-1,2,4-triol / 2,6-Dichlorohydroquinone (RC01384)

Pathways
* Chlorocyclohexane and chlorobenzene degradation (map00361)
* Microbial metabolism in diverse environments (map01120)

Comment
* 2,6-DiCH chlorohydolase
